PHOSPHO-CPXA (cpd29497) in ModelSEED biochemistry

Formed in:
- ATP + CPXA-MONOMER <=> ADP + PHOSPHO-CPXA (rxn27767)
Consumed in:
- CPXR-MONOMER + PHOSPHO-CPXA <=> CPLX0-7748 + CPXA-MONOMER (rxn27768)